HCK: pathway-derived functional interactions
Reactome functional interaction network. Organism: Homo sapiens.

HCK acts on [activation, inhibition, same complex, shared input] GNAI2.
HCK acts on [activation, same complex, same reaction, shared input] EPHA3, EPHA4.
HCK acts on [activation, same complex, shared input] CBL, GAB2, GRB2, PTPN11, SOS1.
HCK acts on [activation, same reaction] EFNA1, EPHA1, EPHA2.
HCK acts on [activation] ABL1, AFDN, BCAR1, DAPP1, DOCK2, DOK1, EGF, EGFR, ELMO1, GAB1, HRAS, MAPK11, MAPK14, NGEF, PRKCD, PTK2, PXN, SNCA, TRPV6, VAV2.
HCK acts on [catalysis, shared input] RPS27A, UBA52, UBB, UBC, UBE2D1, UBE2D2, UBE2D3.
HCK acts on [catalysis] CD247, CD3G, FCGR1A, FCGR2A, FCGR3A, IGHG1, IGHG2, IGHG3, IGHG4, IGHV, IGHV1-2, IGHV1-46, IGHV1-69, IGHV2-5, IGHV2-70, IGHV3-11, IGHV3-13, IGHV3-23, IGHV3-30, IGHV3-33, IGHV3-48, IGHV3-53, IGHV3-7, IGHV3-9, IGHV4-34, IGHV4-39, IGHV4-59, IGHV7-81, IGKC, IGKV1-12, IGKV1-16, IGKV1-17, IGKV1-33, IGKV1-39, IGKV1-5, IGKV1D-12, IGKV1D-16, IGKV2-29, IGKV2-30, IGKV2D-28, IGKV2D-30, IGKV2D-40, IGKV3-11, IGKV3-15, IGKV3-20, IGKV3D-20, IGKV4-1, IGKV5-2, IGLC1, IGLC2, IGLC3, IGLC6, IGLC7, IGLV, IGLV1-40, IGLV1-44, IGLV1-47, IGLV1-51, IGLV2-11, IGLV2-14, IGLV2-23, IGLV2-8, IGLV3-1, IGLV3-19, IGLV3-21, IGLV3-25, IGLV3-27, IGLV6-57, IGLV7-43, KRAS, V1-11, V1-13, V1-16, V1-20, V1-3, V1-5, V1-7, V1-9, V2-11, V2-15, V2-17, V2-19, V2-8, V3-2, V3-3, V3-4, V4-1, V4-2, V4-6, V5-1, V5-4, V5-6.
HCK acts on and is acted on by [activation, same complex] EFNB1, EPHB1, EPHB2.
HCK acts on and is acted on by [catalysis, same complex, same reaction, shared input] JAK2.
HCK acts on and is acted on by [catalysis, same complex, shared input] CSF3, CSF3R, JAK1, LYN, SYK, TYK2.
HCK acts on and is inhibited (-) by [activation, inhibition] GNAI1, GNAI3, GNAO1, GNAZ, RGS1.
HCK is acted on by [activation, catalysis, inhibition, same complex, shared input] STAT3.
HCK is acted on by [activation, same complex, same reaction, shared input] PDGFB, PDGFRB.
HCK is acted on by [activation] CRIPTO, CSK, GPC1, PTK2B, PTPN13, S1PR1.
HCK is acted on by [catalysis, inhibition, same complex, shared input] STAT1, STAT5A, STAT5B.
HCK is functionally linked, without direction, to [same complex, same reaction, shared input] SOCS1, SOCS3.
HCK is functionally linked, without direction, to [same complex, same reaction] CCL11, EDN1.
HCK is functionally linked, without direction, to [same complex, shared input] ARRB1, ARRB2, BTK, CCL4, CSF1, CSF1R, CUL5, CXCL8, CXCR1, EFNA5, ELOB, ELOC, EPHA5, EPHA6, EPHA7, F2, FLJ00404, FLT3, FLT3LG, FYN, GAB3, GRAP2, IL34, IL6, IL6R, IL6ST, INPP5D, INPPL1, ITGAM, ITGB2, ITK, LMO4, PIK3CA, PIK3CB, PIK3CD, PIK3R1, PLCG1, PLCG2, RASA1, RNF7, SHC1, SRC, THOC5, YES1.
HCK is functionally linked, without direction, to [same complex] BLNK, LAT, ZAP70.
HCK is functionally linked, without direction, to [same reaction] CXCL12, CXCR4, GNB1, GNG2.
HCK is inhibited by (-) [inhibition] SLA.